MNXR116336: RXN-10121.c

Reaction: 4-chloro-2-fluoromuconate (MNXM10179) + 2 H(+) (MNXM1) = 5-chloro-3-fluorocatechol (MNXM14853) + O2 (MNXM735438)
Mass and charge balanced.
Compounds:
- 4-chloro-2-fluoromuconate (MNXM10179; metacycM:CPD-10882), C6H2ClFO4, charge -2, SMILES O=C([O-])/C=C(Cl)\C=C(\F)C(=O)[O-]
- H(+) (MNXM1; mnx:PROTON), H, charge 1, SMILES [H+]
- 5-chloro-3-fluorocatechol (MNXM14853; metacycM:CPD-10878), C6H4ClFO2, charge 0, SMILES OC1=C(O)C(F)=CC(Cl)=C1
- O2 (MNXM735438; chebi:15379), O2, charge 0, SMILES O=O
EC numbers: 1.13.11.M6

The same reaction in each source database:
- MetaCyc RXN-10121: 5-chloro-3-fluorocatechol + dioxygen => 4-chloro-2-fluoromuconate + 2 H+
- ModelSEED rxn20870 (RXN-10121.c): O2 + 5-chloro-3-fluorocatechol = 2 H+ + 4-chloro-2-fluoromuconate
